pyruvate fermentation to acetoin III
Organism: Saccharomyces cerevisiae S288C
Type: Gene Ontology causal activity model

Steps, upstream to downstream:
1. pyruvate decarboxylase activity, enabled by PDC1 [GO_REF:0000123]
   pyruvate + hydron => acetaldehyde + carbon dioxide [GO_REF:0000123]
   occurs in: cytosol [GO_REF:0000123]
   part of: acetoin biosynthetic process [GO_REF:0000123]
   provides input for step 8 (PDC1 pyruvate decarboxylase activity) [GO_REF:0000123]; step 7 (PDC5 pyruvate decarboxylase activity) [GO_REF:0000123]; step 6 (PDC6 pyruvate decarboxylase activity) [GO_REF:0000123]
2. pyruvate decarboxylase activity, enabled by PDC5 [GO_REF:0000123]
   pyruvate + hydron => acetaldehyde + carbon dioxide [GO_REF:0000123]
   occurs in: cytosol [GO_REF:0000123]
   part of: acetoin biosynthetic process [GO_REF:0000123]
   provides input for step 8 (PDC1 pyruvate decarboxylase activity) [GO_REF:0000123]; step 7 (PDC5 pyruvate decarboxylase activity) [GO_REF:0000123]; step 6 (PDC6 pyruvate decarboxylase activity) [GO_REF:0000123]
3. pyruvate decarboxylase activity, enabled by PDC6 [GO_REF:0000123]
   pyruvate + hydron => acetaldehyde + carbon dioxide [GO_REF:0000123]
   occurs in: cytosol [GO_REF:0000123]
   part of: acetoin biosynthetic process [GO_REF:0000123]
   provides input for step 8 (PDC1 pyruvate decarboxylase activity) [GO_REF:0000123]; step 7 (PDC5 pyruvate decarboxylase activity) [GO_REF:0000123]; step 6 (PDC6 pyruvate decarboxylase activity) [GO_REF:0000123]
4. pyruvate decarboxylase activity, enabled by PDC6 [GO_REF:0000123]
   pyruvate + hydron + acetaldehyde => carbon dioxide + acetoin [GO_REF:0000123]
   occurs in: cytosol [GO_REF:0000123]
   part of: acetoin biosynthetic process
5. pyruvate decarboxylase activity, enabled by PDC5 [GO_REF:0000123]
   pyruvate + hydron + acetaldehyde => carbon dioxide + acetoin [GO_REF:0000123]
   occurs in: cytosol [GO_REF:0000123]
   part of: acetoin biosynthetic process
6. pyruvate decarboxylase activity, enabled by PDC6 [GO_REF:0000123]
   acetaldehyde => acetoin [GO_REF:0000123]
   occurs in: cytosol [GO_REF:0000123]
   part of: acetoin biosynthetic process [GO_REF:0000123]
7. pyruvate decarboxylase activity, enabled by PDC5 [GO_REF:0000123]
   acetaldehyde => acetoin [GO_REF:0000123]
   occurs in: cytosol [GO_REF:0000123]
   part of: acetoin biosynthetic process [GO_REF:0000123]
8. pyruvate decarboxylase activity, enabled by PDC1 [GO_REF:0000123]
   acetaldehyde => acetoin [GO_REF:0000123]
   occurs in: cytosol [GO_REF:0000123]
   part of: acetoin biosynthetic process [GO_REF:0000123]
9. pyruvate decarboxylase activity, enabled by PDC1 [GO_REF:0000123]
   acetaldehyde + pyruvate + hydron => acetoin + carbon dioxide [GO_REF:0000123]
   occurs in: cytosol [GO_REF:0000123]
   part of: acetoin biosynthetic process [GO_REF:0000123]

Gene products: PDC1, PDC5, PDC6